Reaction: alkylamines + glyoxylate + H2O2 = N-Alkylglycine + O2 + H2O
Not balanced or not checked.

The same reaction in each source database:
- ModelSEED: H2O + O2 + N-Alkylglycine = H2O2 + Glyoxalate + Alkylamines

Names: N-alkylglycine oxidase; RXN-13339.c
EC numbers: 1.5.3.-; 1.5.3.20 (N-alkylglycine oxidase)
Source identifiers: ModelSEED rxn23600
MetaNetX MNXR176670
